Apoltp, Apolipoprotein lipid transfer particle (Drosophila melanogaster)
============================================================

Lipid-related gene in the LIPID MAPS Proteome Database (LMP008820). Gene ID 34283. UniProt Q7KTG2.

Synonyms: apoltp; apoLTP; CG15828; CT39214; Dmel\CG15828; LTP
Map Location: 30C2-30C2
GO function: lipid transporter activity (IMP)
GO process: acylglycerol transport (IMP); sterol transport (IMP)
GO component: basal part of cell (IDA); extracellular space (IDA); microtubule associated complex (IDA)
Domains: Lipid transport protein, N-terminal; Lipid transport protein, beta-sheet shell; Lipid transport, open beta-sheet; VWF_type-D; Vitellinogen, beta-sheet N-terminal; Vitellinogen, open beta-sheet; Vitellinogen, open beta-sheet, subdomain 1; Vitellinogen, open beta-sheet, subdomain 2; Vitellinogen, superhelical